SRA1 (Homo sapiens): relations recorded in Comparative Toxicogenomics Database
This database curates links between chemicals and genes. Its gene-to-gene pairs are inferred by rule, often only because both genes are linked to the same chemical, so the cited papers may not show a direct effect.

SRA1 has its state changed by ADIPOQ [PMID 19081562, 34499926]; AKR1C3 [PMID 19010312, 20036328, 34499926]; BMP15 [PMID 22366471, 34499926]; BMP2 [PMID 23313114, 34499926]; CGA [PMID 19501113, 20378682, 22451503, 34499926]; CGB3 [PMID 8263139, 18191855, 19368227, 20130263, 22429990, 22461451 and 2 more]; CGB5 [PMID 8263139, 18191855, 19368227, 20130263, 22429990, 22461451 and 2 more]; CGB8 [PMID 8263139, 18191855, 19368227, 20130263, 22429990, 22461451 and 2 more]; COMT [PMID 15288375, 34499926]; CYP19A1 [PMID 9435150, 16024248, 16030167, 16054388, 16569475, 21259292 and 4 more]; CYP1A1 [PMID 31374317, 34499926]; CYP2C19 [PMID 9714305, 34499926]; ESR1 [PMID 16061840, 34499926]; ESRRA [PMID 20351196, 34499926]; FGF8 [PMID 34499926]; FGF9 [PMID 22798350, 34499926]; FSHB [PMID 8263139, 17028438, 18535249, 19081562, 19501113, 22067323 and 12 more]; GDF9 [PMID 22366471, 34499926]; HSD17B1 [PMID 16054388, 18855374, 34499926]; HSD17B12 [PMID 16166196, 17280614, 17641292, 34499926]; HSD17B2 [PMID 16054388, 34499926]; HSD17B4 [PMID 16054388, 34499926]; HSD17B7 [PMID 16054388, 34499926]; IGF1 [PMID 17656051, 19081562, 21239528, 21315524, 22798350, 23152920 and 2 more]; IGF2 [PMID 24055520, 34499926].
SRA1 has its state changed by LHB [PMID 8263139, 19394185, 23433069, 34499926]; NAMPT [PMID 23315983, 34499926]; PRL [PMID 2943108, 12650681, 34499926]; SULT1E1 [PMID 34499926]; TGFB1 [PMID 18635743, 34499926]; TNF [PMID 16030167, 34499926].
SRA1 is affected by 17beta-estradiol [PMID 34499926]; CH-223191 [PMID 28655636]; N(alpha)-methyl-L-tryptophan [PMID 31054353]; acrolein [PMID 32699268]; aflatoxin B1 [PMID 21641981, 27153756]; all-trans-retinoic acid [PMID 23724009]; alpha-pinene [PMID 32699268]; benzo[a]pyrene [PMID 20504355, 21632981, 22228805, 26238291]; cisplatin [PMID 27392435]; cylindrospermopsin [PMID 24921660]; diuron [PMID 35967413]; doxorubicin [PMID 29803840]; ethyl methanesulfonate [PMID 23649840]; ivermectin [PMID 32959892]; methyl methanesulfonate [PMID 23649840]; nickel atom [PMID 24768652, 25583101]; ozone [PMID 32699268]; volatile organic compound [PMID 32699268].
SRA1 is in a complex with ESR2.